Relations of Homo sapiens TRAF6 in Comparative Toxicogenomics Database, through Pathway Commons
Gene-to-gene relations here were derived automatically, often by joining two papers through a shared chemical. They need not mean that one gene acts on the other.

TRAF6 controls expression of CXCL8 [PMID 21220698]; IL6 [PMID 16399790].
TRAF6 has its expression controlled by IFNG [PMID 34673087]; MIR146A [PMID 30090394]; PPARA [PMID 19710929]; TLR4 [PMID 34673087, 36350155]; TNF.
TRAF6 has its state changed by ADIPOQ [PMID 19081562, 29625166]; AKR1C3 [PMID 16263811, 16354686, 19010312, 20036328, 21910479, 29625166]; AKR7A2 [PMID 16354686, 21910479]; ALB [PMID 11961005, 16354686]; ALOX5 [PMID 10698703, 16354686]; ALPP [PMID 1495895, 29625166]; AOC3 [PMID 16081681, 16354686]; APP [PMID 12192006, 16354686, 24276282]; AR [PMID 22107839, 29625166]; ATP7A [PMID 16354686, 29058724]; BMP15 [PMID 22366471, 29625166]; BMP2 [PMID 23313114, 29625166]; CAT [PMID 7491977, 9825118, 11297530, 11641398, 16354686, 18930813 and 7 more]; CGA [PMID 19501113, 20378682, 21737371, 22451503, 29625166]; CGB3 [PMID 2544411, 7589908, 7655650, 8263139, 11559018, 12207160 and 10 more]; CGB5 [PMID 2544411, 7589908, 7655650, 8263139, 11559018, 12207160 and 10 more]; CGB8 [PMID 2544411, 7589908, 7655650, 8263139, 11559018, 12207160 and 10 more]; COMT [PMID 15288375, 29625166]; CSF2 [PMID 16354686, 37871686]; CYP11B1 [PMID 16054388, 29625166]; CYP11B2 [PMID 12783697, 21384875, 29625166]; CYP17A1 [PMID 21427057, 29625166, 34536543]; CYP19A1 [PMID 9435150, 16024248, 16030167, 16054388, 16569475, 16949385 and 5 more]; CYP1A1 [PMID 16354686, 25061110, 29625166, 31374317]; CYP1A2 [PMID 16354686, 25061110].
TRAF6 has its state changed by CYP2C19 [PMID 9714305, 29625166]; CYP2C9 [PMID 16354686, 25061110]; CYP2D6 [PMID 16354686, 25061110]; CYP2E1 [PMID 16354686, 25061110]; CYP3A4 [PMID 16354686, 25061110]; CYP4A11 [PMID 16354686, 25061110]; DCXR [PMID 16354686, 28595002]; ESR1 [PMID 16061840, 29625166]; ESRRA [PMID 20351196, 29625166]; FGF8 [PMID 29625166]; FGF9 [PMID 22798350, 29625166]; FSHB [PMID 7655650, 8263139, 17028438, 18535249, 19081562, 19501113 and 13 more]; GDF9 [PMID 22366471, 29625166]; GPX1 [PMID 8824885, 16354686]; HSD17B1 [PMID 16054388, 18855374, 29625166]; HSD17B12 [PMID 16166196, 17280614, 17641292, 29625166]; HSD17B2 [PMID 16054388, 29625166]; HSD17B3 [PMID 17071532, 17158782, 29625166]; HSD17B4 [PMID 16054388, 29625166]; HSD17B7 [PMID 16054388, 29625166]; HSD3B1 [PMID 16054388, 29625166]; HTN3 [PMID 16354686, 18975018]; IAPP [PMID 16354686, 23793354]; IFNG [PMID 16354686, 24518246]; IGF1 [PMID 16354686, 17656051, 19081562, 21239528, 21315524, 22798350 and 4 more].
TRAF6 has its state changed by IGF2 [PMID 24055520, 29625166]; IL13 [PMID 16354686, 24518246]; IL1B [PMID 10802230, 12721283, 14661019, 16354686, 19903815]; INS [PMID 16354686, 22031853]; LHB [PMID 2667955, 6430271, 7589908, 8263139, 11466222, 19394185 and 4 more]; MTNR1B [PMID 20207350, 29625166]; NAMPT [PMID 23315983, 29625166]; NQO1 [PMID 9343371, 15044633, 16354686]; POR [PMID 16354686, 20561902, 21215309, 25061110, 27558805, 29058724]; PRDX1 [PMID 16354686]; PRKCD [PMID 16354686, 25523949]; PRL [PMID 956353, 2943108, 8977754, 9334596, 12650681, 29625166]; PRNP [PMID 16354686, 17112476]; SIRT6 [PMID 16354686, 36356655]; SLC45A4 [PMID 16354686, 29058724]; SNCA [PMID 16354686]; SOD1 [PMID 8824885, 16354686]; SOD2 [PMID 10464329, 11297530, 12538496, 16162655, 16354686, 16910777 and 5 more]; SULT1E1 [PMID 29625166]; TGFB1 [PMID 18635743, 29625166]; TNF [PMID 7534305, 9374527, 10802230, 12723939, 16030167, 16354686 and 3 more]; TNFAIP3 [PMID 11463333, 15334086, 19643665, 21127049]; TNFSF11 [PMID 21127049]; VEGFA [PMID 16354686, 31162603].
TRAF6 is affected by (-)-epigallocatechin 3-gallate [PMID 27890776]; 17beta-estradiol [PMID 16202921, 29625166]; Arsenic Trioxide [PMID 17530438]; Chitosamine [PMID 18173918]; Copper [PMID 22692975, 30911355]; Fusaric acid [PMID 30582969]; Glucosamine [PMID 18173918]; Glyphosate [PMID 31295307]; Silver [PMID 22342292]; Zinc deficiency [PMID 19071009]; acetylsalicylic acid [PMID 11906190]; all-trans-retinoic acid [PMID 33167477]; apigenin [PMID 36350155]; atorvastatin [PMID 20524934]; benzo[a]pyrene [PMID 25596431, 27901495]; bis(2-ethylhexyl) phthalate [PMID 28673093]; cadmium selenide [PMID 22342292]; chelator [PMID 30911355]; clothianidin [PMID 29044138]; corticosterone [PMID 29625166]; curcumin [PMID 16101141]; cyclosporin A [PMID 25562108]; deoxynivalenol [PMID 22846391, 34400200]; doxorubicin [PMID 29803840]; enalapril [PMID 20524934].
TRAF6 is affected by erlotinib hydrochloride [PMID 27738319]; folic acid [PMID 16361273]; formaldehyde [PMID 20655997]; fullerene [PMID 22342292]; hydrogen peroxide [PMID 16354686]; hydroquinone [PMID 30090394]; kaempferol [PMID 30769083]; lipopolysaccharide [PMID 18306459, 21127049, 22925919, 26037075, 31059760, 34673087 and 1 more]; methylmercury chloride [PMID 28001369]; nickel dichloride [PMID 21473897]; ochratoxin A [PMID 30763683]; paracetamol [PMID 31059760]; paraquat [PMID 27890776]; phorbol 13-acetate 12-myristate [PMID 30090394]; pirinixic acid [PMID 19710929]; potassium dichromate [PMID 23718831]; procyanidin B1 [PMID 26037075]; quercetin [PMID 30152185]; rigosertib [PMID 27150054]; telmisartan [PMID 20524934]; testosterone [PMID 29625166]; titanium dioxide [PMID 22342292]; urethane [PMID 28818685].
TRAF6 is in a complex with AR; ESR1; IL1R1 [PMID 12620219]; MYB; MYD88 [PMID 12217523, 12620219].